Pathway figure: Pathogenesis of Port-Wine Stains: Directions for Future Therapies
Paper: Pathogenesis of Port-Wine Stains: Directions for Future Therapies. Lian Liu, et al. Int J Mol Sci. 2022 Oct;23(20):12139. PMC9603382, F1
Candidate Homo sapiens genes, from OCR of the figure and alias matching: GNAQ, PLCB3, ANGPT2, PDK1, MTOR, VEGFA

Caption: The potential pathogenesis of PWSs. GNAQ (R183Q) mutations activate classic MAPK, PKC/NF-κB/ANGPT2, and PI3K/AKT/mTOR pathways. Meanwhile, overexpression of VEGF-A and VEGFR2 activates PI3K/AKT/mTOR, p38-MAPK/mTOR, and classic MAPK signaling pathways. Furthermore, the coexpression of EphB1/EfnB2 activates the classic MAPK pathway. Activating these signaling pathways could influence the proliferation, migration, permeability, and survival of cells, thereby promoting angiogenesis and the dilation of vessels.
